# Nectin3
Organism: Mus musculus
Protein name: Nectin-3

Ligands in cell-cell communication lists:
1. Cadm1 (Cell adhesion molecule 1): listed by Baccin 2020, CellChatDB v2, ConnectomeDB2025, NicheNet v1, OmniPath ligrecextra; CADM signalling; cell-cell contact; predicted; membrane ligand; curators' verdict: correct; PMID 22703826, 17823505
2. Cadm3 (Cell adhesion molecule 3): listed by Baccin 2020, CellChatDB v2, ConnectomeDB2025, NicheNet v1, OmniPath ligrecextra; CADM signalling; cell-cell contact; predicted; membrane ligand; curators' verdict: correct; PMID 15741237, 17823505
3. Nectin1 (Nectin-1): listed by CellChatDB v2, ConnectomeDB2025, NicheNet v1; NECTIN signalling; cell-cell contact; KEGG: mmu04514; inferred from the human pair; predicted; PMID 11544254, 12011057
4. Pvr: listed by Baccin 2020, ConnectomeDB2025, NicheNet v1; inferred from the human pair; predicted; membrane ligand; curators' verdict: correct; PMID 12011057, 17823505
5. Nectin2 (Nectin-2): listed by Baccin 2020, NicheNet v1; membrane ligand; curators' verdict: correct; PMID 17823505
6. Afdn (Afadin): listed by CellTalkDB; PMID 15741237
7. Nectin3 (Nectin-3): listed by Baccin 2020; membrane ligand; curators' verdict: correct; PMID 17823505
8. Tigit (T-cell immunoreceptor with Ig and ITIM domains): listed by NicheNet v1; predicted